Relations of Homo sapiens TSPYL2 in Comparative Toxicogenomics Database, through Pathway Commons
This database curates links between chemicals and genes. Its gene-to-gene pairs are inferred by rule, often only because both genes are linked to the same chemical, so the cited papers may not show a direct effect.

TSPYL2 has its expression controlled by INS [PMID 28628672].
TSPYL2 is affected by 3-isobutyl-1-methyl-7H-xanthine [PMID 28628672]; Arsenic Trioxide [PMID 27829220]; Copper [PMID 24690739]; N(alpha)-methyl-L-tryptophan [PMID 31054353]; Resveratrol [PMID 23557933]; Zinc deficiency [PMID 18593933]; acrylamide [PMID 32763439]; amiodarone [PMID 19774075]; aristolochic acid A [PMID 33212167]; benzo[a]pyrene [PMID 22316170, 27901495]; benzo[a]pyrene diol epoxide I [PMID 20382639]; bis(2-ethylhexyl) phthalate [PMID 31163220]; bisphenol A [PMID 25181051, 29275510, 30816183]; bisphenol F [PMID 28628672]; cisplatin [PMID 27594783]; cobalt dichloride [PMID 19320972]; copper(II) sulfate [PMID 19549813]; cyclosporin A [PMID 20106945, 21632981, 25562108]; dexamethasone [PMID 28628672]; disulfiram [PMID 24690739]; doxorubicin [PMID 29803840]; formaldehyde [PMID 17938736]; indometacin [PMID 28628672]; menadione [PMID 20044591]; methylarsonous acid [PMID 23487506].
TSPYL2 is affected by methylisothiazolinone [PMID 31629900]; nickel atom [PMID 23195993]; propanal [PMID 26079696]; quercetin [PMID 21632981]; silicon dioxide [PMID 25895662]; sodium arsenite [PMID 34032870]; trichostatin A [PMID 28542535]; urethane [PMID 28818685].